An enzyme

## Reaction
- a 5'-ribonucleotide + H2O = a ribonucleoside + phosphate

## Reactions in KEGG
- dTMP + H2O <=> Thymidine + Orthophosphate (R01569)
- dCMP + H2O <=> Deoxycytidine + Orthophosphate (R01664)
- dGMP + H2O <=> Deoxyguanosine + Orthophosphate (R01968)
- dAMP + H2O <=> Deoxyadenosine + Orthophosphate (R02088)
- dUMP + H2O <=> Deoxyuridine + Orthophosphate (R02102)
- 2'-Deoxyinosine 5'-phosphate + H2O <=> Deoxyinosine + Orthophosphate (R12958)
- AMP + H2O <=> Adenosine + Orthophosphate (R00183)
- CMP + H2O <=> Cytidine + Orthophosphate (R00511)
- UMP + H2O <=> Uridine + Orthophosphate (R00963)
- IMP + H2O <=> Inosine + Orthophosphate (R01126)
- GMP + H2O <=> Guanosine + Orthophosphate (R01227)
- Nicotinamide D-ribonucleotide + H2O <=> Nicotinamide-beta-riboside + Orthophosphate (R02323)
- Xanthosine 5'-phosphate + H2O <=> Xanthosine + Orthophosphate (R02719)
- Nicotinate D-ribonucleotide + H2O <=> Nicotinate D-ribonucleoside + Orthophosphate (R03346)
- 5'-Ribonucleotide + H2O <=> Ribonucleoside + Orthophosphate (R07297)

## Substrates
- 5'-ribonucleotide; H2O

## Products
- ribonucleoside; phosphate

## Pathways
- Purine metabolism (map00230)
- Pyrimidine metabolism (map00240)
- Nicotinate and nicotinamide metabolism (map00760)
- Metabolic pathways (map01100)
- Biosynthesis of secondary metabolites (map01110)

The enzyme described above: 5'-nucleotidase
EC 3.1.3.5
Class: Hydrolases > Acting on ester bonds > Phosphoric-monoester hydrolases
Systematic name: 5'-ribonucleotide phosphohydrolase
Also called: uridine 5'-nucleotidase; 5'-adenylic phosphatase; adenosine 5'-phosphatase; AMP phosphatase; adenosine monophosphatase; 5'-mononucleotidase; AMPase; UMPase; snake venom 5'-nucleotidase; thimidine monophosphate nucleotidase; 5'-AMPase; 5'-AMP nucleotidase; AMP phosphohydrolase; IMP 5'-nucleotidase

## Comment
- Wide specificity for 5'-nucleotides.

## Orthologs
- 5'-nucleotidase (K01081): human NT5C1B-RDH14, NT5C3B, NT5C2, NT5DC4, NT5C, NT5E, NT5C3A, NT5M, NT5C1A, NT5C1B
- 5'/3'-nucleotidase (surE, K03787): Arabidopsis AT1G72880, AT4G14930; E. coli umpG
- 2',3'-cyclic-nucleotide 2'-phosphodiesterase / 3'-nucleotidase / 5'-nucleotidase (yfkN, K08693)
- 5'-nucleotidase / UDP-sugar diphosphatase (ushA, K11751): E. coli ushA
- 5'-nucleotidase (NT5E, CD73, K19970): human NT5E
- 5'-nucleotidase (nagD, K02566): E. coli umpH
- prostatic acid phosphatase (ACPP, K19283): human ACP3

## History
- EC 3.1.3.5 created 1961

## References
- Gulland JM and Jackson EM. 5-Nucleotidase. Biochem J 32:597-601 (1938) PMID:16746659
- HEPPEL LA and HILMORE RJ. Purification and properties of 5-nucleotidase. J Biol Chem 188:665-76 (1951) PMID:14824154
- SEGAL HL and BRENNER BM. 5'-Nucleotidase of rat liver microsomes. J Biol Chem 235:471-4 (1960) PMID:14444527
